Pathway figure: Chemotherapeutic Targeting of the Transforming Growth FactorB Pathway in Breast Cancers
Paper: Chemotherapeutic Targeting of the Transforming Growth Factor-β Pathway in Breast Cancers. Yong-Hun Lee, et al. Breast Cancer Manag. 2014;3(1):73-85. PMC4403665, F1
Text mining of the figure suggests these Homo sapiens genes: SMAD3, MTOR, SMAD2, SMAD4, SRC

Caption: TGF-β regulates normal and malignant MEC behavior by binding and activating two transmembrane Ser/Thr protein kinase receptors, namely TβR-I and TβR-II, whose binding to TGF-β is modulated by TβR-III. Activation of these ligand:receptor ternary complexes requires TβR-II to transphosphorylate TβR-I, which subsequently phosphorylates and activates Smad2/3. The phosphorylated forms of Smad2/3 form heterocomplexes with Smad4, which collectively accumulate in the nucleus to mediate canonical TGF-β signaling. Likewise, noncanonical TGF-β signaling transpires via the activation of an ever expanding list of downstream effectors, including integrins, FAK and Pyk2, MAP kinases, Src, PI3K/AKT/mTOR, NF-κB, and Cox-2. Also shown are various anti-TGF-β agents and their molecular targets. See text for additional details.
